Schematic describing the relation between the degree of high-frequency hearing loss (severe, moderate and minor) and changes in suprathreshold population response profiles in the low-frequency, edge-frequency and high-frequency regions
Noise Trauma Induced Plastic Changes in Brain Regions outside the Classical Auditory Pathway. Guang-Di Chen, et al. Neuroscience. ;315:228-245. PMC5327920, F12

Schematic describing the relation between the degree of high-frequency hearing loss (severe, moderate and minor) and changes in suprathreshold population response profiles in the low-frequency, edge-frequency and high-frequency regions. (A) In cases of severe high-frequency hearing loss, low-frequency regions become extremely hyperactive, the edge-frequency becomes mildly hypoactive and the high-frequency region become very hypoactive. (B) In cases of moderate high-frequency hearing loss, low-frequency regions become mildly hyperactive, little change occurs at the edge-frequency region and the high-frequency region becomes moderately hypoactive. (C) In cases of minor high-frequency hearing loss, the low-frequency region shows no change at suprathreshold intensities; the edge-frequency becomes mildly hyperactive and the high-frequency region is mildly hypoactive.
